Relations of Homo sapiens NKAP in Comparative Toxicogenomics Database, through Pathway Commons
Gene-to-gene relations here were derived automatically, often by joining two papers through a shared chemical. They need not mean that one gene acts on the other.

NKAP has its state changed by AQP7 [PMID 11972053, 32406909]; AQP9 [PMID 11972053, 19341753, 32406909]; AS3MT [PMID 28537708, 32406909]; CTSL [PMID 23968587, 32406909]; GSTO1 [PMID 16930657, 32406909]; OGA; PNP [PMID 12928150, 19248796, 32406909]; SLCO1B1 [PMID 16479312, 32406909].
NKAP is affected by arsenite(3-) [PMID 32406909]; benzo[a]pyrene [PMID 27901495]; bisphenol A [PMID 30903817]; copper(II) sulfate [PMID 19549813]; coumarin [PMID 35688186]; cyclosporin A [PMID 25562108, 27989131]; dicrotophos [PMID 28302478]; enzalutamide [PMID 30940724]; enzyme inhibitor [PMID 23301498]; methyl methanesulfonate [PMID 23649840]; ribonucleotide; valproic acid [PMID 29154799].
NKAP is in a complex with G3BP1.